Left side:
- a ganglioside GQ1c [α-Neu5Ac-(2→3)-β-Gal-(1→3)-β-GalNAc-(1→4)-[α-Neu5Ac-(2→8)-α-Neu5Ac-(2→8)-α-Neu5Ac-(2→3)]-β-Gal-(1→4)-β-Glc-Cer(4−)]: CHEBI:90513; formula C74H114N6O55R2, charge -4; SMILES *C(=O)N[C@@H](CO[C@@H]1O[C@H](CO)[C@@H](O[C@@H]2O[C@H](CO)[C@H](O[C@@H]3O[C@H](CO)[C@H](O)[C@H](O[C@@H]4O[C@H](CO)[C@H](O)[C@H](O[C@]5(C(=O)[O-])C[C@H](O)[C@@H](NC(C)=O)[C@H]([C@H](O)[C@H](O)CO)O5)[C@H]4O)[C@H]3NC(C)=O)[C@H](O[C@]3(C(=O)[O-])C[C@H](O)[C@@H](NC(C)=O)[C@H]([C@H](O)[C@@H](CO)O[C@]4(C(=O)[O-])C[C@H](O)[C@@H](NC(C)=O)[C@H]([C@H](O)[C@@H](CO)O[C@]5(C(=O)[O-])C[C@H](O)[C@@H](NC(C)=O)[C@H]([C@H](O)[C@H](O)CO)O5)O4)O3)[C@H]2O)[C@H](O)[C@H]1O)[C@@H](*)O
- H2O [water]: CHEBI:15377; formula H2O, charge 0; SMILES O
Right side:
- a ganglioside GT1c [β-D-galactosyl-(1→3)-N-acetyl-β-D-galactosaminyl-(1→4)-[N-acetyl-α-neuraminosyl-(2→8)-N-acetyl-α-neuraminosyl-(2→8)-N-acetyl-α-neuraminosyl-(2→3)]-β-D-galactosyl-(1→4)-β-D-glucosyl-(1↔1')-ceramide(3−)]: CHEBI:141743; formula C63H98N5O47R2, charge -3; SMILES [1*][C@@H](O)[C@H](CO[C@@H]1O[C@H](CO)[C@@H](O[C@@H]2O[C@H](CO)[C@H](O[C@@H]3O[C@H](CO)[C@H](O)[C@H](O[C@@H]4O[C@H](CO)[C@H](O)[C@H](O)[C@H]4O)[C@H]3NC(C)=O)[C@H](O[C@]3(C(=O)[O-])C[C@H](O)[C@@H](NC(C)=O)[C@H]([C@H](O)[C@@H](CO)O[C@]4(C(=O)[O-])C[C@H](O)[C@@H](NC(C)=O)[C@H]([C@H](O)[C@@H](CO)O[C@]5(C(=O)[O-])C[C@H](O)[C@@H](NC(C)=O)[C@H]([C@H](O)[C@H](O)CO)O5)O4)O3)[C@H]2O)[C@H](O)[C@H]1O)NC([2*])=O
- N-acetylneuraminate: CHEBI:35418; formula C11H18NO9, charge -1; SMILES CC(=O)N[C@H]1[C@H]([C@H](O)[C@H](O)CO)OC(O)(C(=O)[O-])C[C@@H]1O
Reaction SMILES (left to right): *C(=O)N[C@@H](CO[C@@H]1O[C@H](CO)[C@@H](O[C@@H]2O[C@H](CO)[C@H](O[C@@H]3O[C@H](CO)[C@H](O)[C@H](O[C@@H]4O[C@H](CO)[C@H](O)[C@H](O[C@]5(C(=O)[O-])C[C@H](O)[C@@H](NC(C)=O)[C@]([H])([C@H](O)[C@H](O)CO)O5)[C@H]4O)[C@H]3NC(C)=O)[C@H](O[C@]3(C(=O)[O-])C[C@H](O)[C@@H](NC(C)=O)[C@]([H])([C@H](O)[C@@H](CO)O[C@]4(C(=O)[O-])C[C@H](O)[C@@H](NC(C)=O)[C@]([H])([C@H](O)[C@@H](CO)O[C@]5(C(=O)[O-])C[C@H](O)[C@@H](NC(C)=O)[C@]([H])([C@H](O)[C@H](O)CO)O5)O4)O3)[C@H]2O)[C@H](O)[C@H]1O)[C@@H](*)O.[H]O[H]>>[1*][C@@H](O)[C@H](CO[C@@H]1O[C@H](CO)[C@@H](O[C@@H]2O[C@H](CO)[C@H](O[C@@H]3O[C@H](CO)[C@H](O)[C@H](O[C@@H]4O[C@H](CO)[C@H](O)[C@H](O)[C@H]4O)[C@H]3NC(C)=O)[C@H](O[C@]3(C(=O)[O-])C[C@H](O)[C@@H](NC(C)=O)[C@]([H])([C@H](O)[C@@H](CO)O[C@]4(C(=O)[O-])C[C@H](O)[C@@H](NC(C)=O)[C@]([H])([C@H](O)[C@@H](CO)O[C@]5(C(=O)[O-])C[C@H](O)[C@@H](NC(C)=O)[C@]([H])([C@H](O)[C@H](O)CO)O5)O4)O3)[C@H]2O)[C@H](O)[C@H]1O)NC([2*])=O.[H][C@@]1([C@H](O)[C@H](O)CO)OC(O)(C(=O)[O-])C[C@H](O)[C@H]1NC(C)=O
Status: approved, chemically balanced.

These participants make up RHEA:77439: a ganglioside GQ1c + H2O = a ganglioside GT1c + N-acetylneuraminate
General form of 1 reaction(s):
- a ganglioside GQ1c (d18:1(4E)) + H2O = a ganglioside GT1c (d18:1(4E)) + N-acetylneuraminate (RHEA:48532)
